tetrapyrrole biosynthesis I (from glutamate)

Organism: Arabidopsis thaliana
Source: AraCyc 15.0

Identifier: PWY-5188
Pathway class: Tetrapyrrole Biosynthesis
Part of: superpathway of proto- and siroheme biosynthesis
Linked pathways: uroporphyrinogen-III -> siroheme biosynthesis -> 3,8-divinyl-chlorophyllide a biosynthesis I (aerobic, light-dependent) -> heme biosynthesis I (aerobic)
Evidence: experimental
References: PMID 12242396, 2077690

Summary:
Tetrapyrroles are compounds whose molecules have four rings of the pyrrole type, generally linked together by single-atom bridges between the alpha positions of the five-membered pyrrole rings. Tetrapyrroles function as a metal-binding cofactor in many important enzymes, proteins and pigments, such as heme, chlorophyll, cobalamine (vitamin B12), siroheme, and cofator F430. The biosynthesis of all of these cofactors start in a similar manner, with the production of the intermediate uroporphyrinogen-III. This intermediate is an important branch point: its methylation directs it toward siroheme, cobalamin or cofactor F430 synthesis, while decarboxylation directs it toward the synthesis of heme and chlorophyll [PMID 14633982]. 

The tetrapyrrole biosynthetic pathway shown here, which starts with glutamate, is found in plants, many bacteria (including Escherichia coli), and the archaea. A second tetrapyrrole biosynthetic pathway, which is found in animals, fungi, certain protozoans, and members of the α-proteobacteria, starts with glycine and succinyl-coA (see tetrapyrrole biosynthesis II (from glycine)). Interestingly, both pathways are present in the chloroplast-containing protozoan Euglena gracilis.

Regardless whether the starting point is glycine or glutamate, both pathways converge at the intermediate 5-aminolevulinate and proceed through the important intermediate uroporphyrinogen-III, which is a major branch point that leads to biosynthesis of different tetrapyrrole compounds, such as the corrinoid cobalamine (vitamin B12) (see MetaCyc pathway adenosylcobalamin biosynthesis II (aerobic)), the methanogenic coenzyme F430 (see factor 430 biosynthesis), siroheme (see siroheme biosynthesis, and heme D.

Reaction steps:
1. a tRNAglu + L-glutamate + ATP => an L-glutamyl-[tRNAGlu] + diphosphate + AMP (EC 6.1.1.17; GLURS-RXN)
   no enzyme is linked to this step in the database
2. an L-glutamyl-[tRNAGlu] + NADPH + H+ => (S)-4-amino-5-oxopentanoate + NADP+ + a tRNAglu (EC 1.2.1.70; GLUTRNAREDUCT-RXN)
   enzyme: glutamyl-tRNA reductase, encoded by HEMA2 (AT1G09940.1); evidence: experimental, PMID 8605295
   enzyme: glutamyl-tRNA reductase, encoded by HEMA1 (AT1G58290.1); evidence: author statement, experimental, PMID 8605295, 7908550, 10631248
   enzyme: glutamyl-tRNA reductase, encoded by AT2G31250.1; evidence: computational
3. (S)-4-amino-5-oxopentanoate => 5-aminolevulinate (EC 5.4.3.8; GSAAMINOTRANS-RXN)
   enzyme: glutamate-1-semialdehyde 2,1-aminomutase, encoded by GSA1 (AT5G63570.1); evidence: experimental, PMID 7908550
   enzyme: glutamate-1-semialdehyde aminotransferase, encoded by GSA1 (AT5G63570.1); evidence: experimental, PMID 7908550
   enzyme: glutamate-1-semialdehyde aminotransferase, encoded by AT3G48730.1; evidence: computational
4. 2 5-aminolevulinate => H+ + 2 H2O + porphobilinogen (EC 4.2.1.24; PORPHOBILSYNTH-RXN)
   enzyme: porphobilinogen synthase, encoded by HEMB1 (AT1G69740.1), AT1G44318.1; evidence: computational
5. H2O + 4 porphobilinogen => 4 ammonium + preuroporphyrinogen (EC 2.5.1.61; OHMETHYLBILANESYN-RXN)
   enzyme: hydroxymethylbilane synthase, encoded by HEMC (AT5G08280.1); cofactors: dipyrromethane; inhibited by Cd2+, Hg2+, Na+, hydroxylamine, Ag+, 2-bromoporphobilinogen (competitive); evidence: experimental, PMID 8192681
6. preuroporphyrinogen => uroporphyrinogen-III + H2O (EC 4.2.1.75; UROGENIIISYN-RXN)
   enzyme: uroporphyrinogen III synthase, encoded by AT2G26540.1; evidence: experimental, PMID 18042043

Genes (9): HEMA2, HEMA1, HEMA3, GSA1, GSA2, HEMB1, hemb2, HEMC, HEMD
